A biochemical reaction

Equation
S-Adenosyl-L-methionine + Phospholipid olefinic fatty acid <=> S-Adenosyl-L-homocysteine + Phospholipid cyclopropane fatty acid

Compounds
- S-Adenosyl-L-methionine (C00019, C15H22N6O5S)
- S-Adenosyl-L-homocysteine (C00021, C14H20N6O5S)
- Phospholipid olefinic fatty acid (C01229, C14H22O8PR3)
- Phospholipid cyclopropane fatty acid (C04340, C15H24O8PR3)

Substrate-product pairs
- S-Adenosyl-L-methionine / S-Adenosyl-L-homocysteine (RC00003)
- Phospholipid olefinic fatty acid / Phospholipid cyclopropane fatty acid (RC00927)

This reaction is S-adenosyl-L-methionine:unsaturated-phospholipid methyltransferase (cyclizing).
KEGG reaction R03411

Enzymes
- cyclopropane-fatty-acyl-phospholipid synthase (EC 2.1.1.79)

Cross-references
- RHEA: 11991
